# GABARAP
Type: protein
Organism: Homo sapiens
Identifier: O95166
Protein name: Gamma-aminobutyric acid receptor-associated protein

Targets:
1. GABARAP up-regulates the activity of GABA-A (protein family) by binding. PMID 25882190
2. GABARAP up-regulates the activity of GPHN by binding. PMID 25882190
3. GABARAP up-regulates TBC1D25 by binding. PMID 21383079
4. GABARAP up-regulates the activity of mTORC1 (complex) by binding. PMID 11146101